Organism: Nostoc sp. (strain PCC 7120 / SAG 25.82 / UTEX 2576)

Sub-pathway: 5-amino-1-(5-phospho-D-ribosyl)imidazole-4-carboxamide from 5-amino-1-(5-phospho-D-ribosyl)imidazole-4-carboxylate
Step 1 of 2: Phosphoribosylaminoimidazole-succinocarboxamide synthase, gene purC (alr2268), UniProt Q8YUR7, EC 6.3.2.6
  5-amino-1-(5-phospho-D-ribosyl)imidazole-4-carboxylate + L-aspartate + ATP = (2S)-2-[5-amino-1-(5-phospho-beta-D-ribosyl)imidazole-4-carboxamido]succinate + ADP + phosphate + 2 H(+) [RHEA:22628]
  Evidence for the pathway: by sequence model

Sub-pathway: 5-formamido-1-(5-phospho-D-ribosyl)imidazole-4-carboxamide from 5-amino-1-(5-phospho-D-ribosyl)imidazole-4-carboxamide (10-formyl THF route)
Step 1 of 1: Bifunctional purine biosynthesis protein PurH, gene purH (all3093), UniProt Q8YSJ2, EC 2.1.2.3, 3.5.4.10
  (6R)-10-formyltetrahydrofolate + 5-amino-1-(5-phospho-beta-D-ribosyl)imidazole-4-carboxamide = 5-formamido-1-(5-phospho-D-ribosyl)imidazole-4-carboxamide + (6S)-5,6,7,8-tetrahydrofolate [RHEA:22192]
  IMP + H2O = 5-formamido-1-(5-phospho-D-ribosyl)imidazole-4-carboxamide [RHEA:18445]
  Evidence for the pathway: by sequence model

Sub-pathway: IMP from 5-formamido-1-(5-phospho-D-ribosyl)imidazole-4-carboxamide
Step 1 of 1: Bifunctional purine biosynthesis protein PurH, gene purH (all3093), UniProt Q8YSJ2, EC 2.1.2.3, 3.5.4.10
  (6R)-10-formyltetrahydrofolate + 5-amino-1-(5-phospho-beta-D-ribosyl)imidazole-4-carboxamide = 5-formamido-1-(5-phospho-D-ribosyl)imidazole-4-carboxamide + (6S)-5,6,7,8-tetrahydrofolate [RHEA:22192]
  IMP + H2O = 5-formamido-1-(5-phospho-D-ribosyl)imidazole-4-carboxamide [RHEA:18445]
  Evidence for the pathway: by sequence model

Sub-pathway: N(1)-(5-phospho-D-ribosyl)glycinamide from 5-phospho-alpha-D-ribose 1-diphosphate
Step 2 of 2: Phosphoribosylamine--glycine ligase, gene purD (alr3510), UniProt Q8YRD8, EC 6.3.4.13
  5-phospho-beta-D-ribosylamine + glycine + ATP = N(1)-(5-phospho-beta-D-ribosyl)glycinamide + ADP + phosphate + H(+) [RHEA:17453]
  Cofactors: Mg(2+), Mn(2+)
  Evidence for the pathway: by sequence model

Sub-pathway: N(2)-formyl-N(1)-(5-phospho-D-ribosyl)glycinamide from N(1)-(5-phospho-D-ribosyl)glycinamide (formate route)
Step 1 of 1: Formate-dependent phosphoribosylglycinamide formyltransferase, gene purT (alr1299), UniProt Q8YXB6, EC 6.3.1.21
  N(1)-(5-phospho-beta-D-ribosyl)glycinamide + formate + ATP => N(2)-formyl-N(1)-(5-phospho-beta-D-ribosyl)glycinamide + ADP + phosphate + H(+) [RHEA:24829]
  Evidence for the pathway: by sequence model

Sub-pathway: 5-amino-1-(5-phospho-D-ribosyl)imidazole from N(2)-formyl-N(1)-(5-phospho-D-ribosyl)glycinamide
Step 1 of 2: Phosphoribosylformylglycinamidine synthase subunit PurL, gene purL (all3652), UniProt Q8YR06, EC 6.3.5.3
  N(2)-formyl-N(1)-(5-phospho-beta-D-ribosyl)glycinamide + L-glutamine + ATP + H2O = 2-formamido-N(1)-(5-O-phospho-beta-D-ribosyl)acetamidine + L-glutamate + ADP + phosphate + H(+) [RHEA:17129]
  Location: Cytoplasm
  Evidence for the pathway: by sequence model
Step 1 of 2: Phosphoribosylformylglycinamidine synthase subunit PurQ, gene purQ (alr2475), UniProt Q8YU79, EC 6.3.5.3, 3.5.1.2
  N(2)-formyl-N(1)-(5-phospho-beta-D-ribosyl)glycinamide + L-glutamine + ATP + H2O = 2-formamido-N(1)-(5-O-phospho-beta-D-ribosyl)acetamidine + L-glutamate + ADP + phosphate + H(+) [RHEA:17129]
  L-glutamine + H2O = L-glutamate + NH4(+) [RHEA:15889]
  Location: Cytoplasm
  Evidence for the pathway: by sequence model

Pathway: IMP biosynthesis via de novo pathway (purine metabolism) in Nostoc sp. (strain PCC 7120 / SAG 25.82 / UTEX 2576).
